One subsystem of OptFlux repository model iBP722, a genome-scale metabolic model of an organism that the file does not name: 1 reaction and 1 gene.
The model file names no subsystems; reactions are grouped by the subsystem or pathway that their identifiers have in BiGG, VMH, KEGG or MetaCyc, so a group may be only a fragment of its pathway.

- ATP + L-Cysteine + D-4'-Phosphopantothenate => AMP + Diphosphate + (R)-4'-Phosphopantothenoyl-L-cysteine in the cytosol. (R)-4'-Phosphopantothenate:L-cysteine ligase (EC 6.3.2.5), encoded by Asuc_0012.

Subsystem: CoA Biosynthesis